MNXR115378: alpha-N-acetylgalactosaminidase

Reaction: N-acetyl-alpha-D-galactosamine (MNXM1105934) + an alpha-L-fucosyl-(1->2)-beta-D-galactosyl derivative (MNXM732225) = an N-acetyl-alpha-D-galactosaminyl-(1->3)-[alpha-L-fucosyl-(1->2)]-beta-D-galactosyl derivative (MNXM7402) + H2O (WATER)
Not balanced or not checked.
Compounds:
- N-acetyl-alpha-D-galactosamine (MNXM1105934; chebi:40356), C8H15NO6, charge 0, SMILES CC(=O)N[C@@H]1[C@@H](O)[C@@H](O)[C@@H](CO)O[C@@H]1O
- an alpha-L-fucosyl-(1->2)-beta-D-galactosyl derivative (MNXM732225; chebi:140327), C12H21O10*, charge 0, SMILES [*]O[C@@H]1O[C@H](CO)[C@H](O)[C@H](O)[C@H]1O[C@@H]1O[C@@H](C)[C@@H](O)[C@@H](O)[C@@H]1O
- an N-acetyl-alpha-D-galactosaminyl-(1->3)-[alpha-L-fucosyl-(1->2)]-beta-D-galactosyl derivative (MNXM7402; chebi:140559), C20H34NO15*, charge 0, SMILES [*]O[C@@H]1O[C@H](CO)[C@H](O)[C@H](O[C@H]2O[C@H](CO)[C@H](O)[C@H](O)[C@H]2NC(C)=O)[C@H]1O[C@@H]1O[C@@H](C)[C@@H](O)[C@@H](O)[C@@H]1O
- H2O (WATER; mnx:WATER), H2O, charge 0, SMILES [H]O[H]
EC numbers: 3.2.1.49 (alpha-N-acetylgalactosaminidase)

The same reaction in each source database:
- MetaCyc 3.2.1.49-RXN: an A antigen + H2O => an H antigen + N-acetyl-alpha-D-galactosamine
